MNXR192883: reaction in the MetaNetX namespace

Reaction: myristoyl-D-asparaginyl-butan-2-aminyl-malonyl-1-aminocyclopropane-1-carboxyl-acetyl-glycine (MNXM1132186) + H2O (WATER) = myristoyl-D-asparaginyl-butan-2-aminyl-malonyl-1-aminocyclopropane-1-carboxyl-acetate (MNXM1132187) + glycine (MNXM29)
Mass and charge balanced.
Compounds:
- myristoyl-D-asparaginyl-butan-2-aminyl-malonyl-1-aminocyclopropane-1-carboxyl-acetyl-glycine (MNXM1132186; metacycM:CPD-22728), C33H54N5O9, charge -1, SMILES CCCCCCCCCCCCCC(=O)N[C@H](CC(N)=O)C(=O)N[C@@H](C)CCC(=O)CC(=O)NC1(C(=O)CC(=O)NCC(=O)[O-])CC1
- H2O (WATER; mnx:WATER), H2O, charge 0, SMILES [H]O[H]
- myristoyl-D-asparaginyl-butan-2-aminyl-malonyl-1-aminocyclopropane-1-carboxyl-acetate (MNXM1132187; metacycM:CPD-22729), C31H51N4O8, charge -1, SMILES CCCCCCCCCCCCCC(=O)N[C@H](CC(N)=O)C(=O)N[C@@H](C)CCC(=O)CC(=O)NC1(C(=O)CC(=O)[O-])CC1
- glycine (MNXM29; chebi:57305), C2H5NO2, charge 0, SMILES [NH3+]CC(=O)[O-]

The same reaction in each source database:
- MetaCyc RXN-21122: myristoyl-D-asparaginyl-butan-2-aminyl-malonyl-1-aminocyclopropane-1-carboxyl-acetyl-glycine + H2O => myristoyl-D-asparaginyl-butan-2-aminyl-malonyl-1-aminocyclopropane-1-carboxyl-acetate + glycine
